UMP biosynthesis via salvage pathway in Escherichia coli O157:H7 (strain EC4115 / EHEC)

Class: Pyrimidine metabolism

Sub-pathway: UMP from uracil
Step 1 of 1: Uracil phosphoribosyltransferase, gene upp (ECH74115_3720), UniProt B5Z035, EC 2.4.2.9
  UMP + diphosphate = 5-phospho-alpha-D-ribose 1-diphosphate + uracil [RHEA:13017]
  Cofactors: Mg(2+)
  Regulation: Allosterically activated by GTP.
  Evidence for the pathway: by sequence model
